E3 ubiquitin-protein ligase RNF5/185
KEGG ortholog K10666
Symbol: RNF5_185
EC: 2.3.2.27

## Pathways
  Protein processing in endoplasmic reticulum (map04141)

## Functional classification
  KEGG Orthology (KO) > Brite Hierarchies > Protein families: genetic information processing > Ubiquitin system
  Enzymes > 2. Transferases > 2.3  Acyltransferases > 2.3.2  Aminoacyltransferases > 2.3.2.27  RING-type E3 ubiquitin transferase
  Ubiquitin system > Ubiquitin ligases (E3) > Single Ring-finger type E3 > Other single Ring-finger type E3

## Genes in model organisms
  Homo sapiens (human): RNF5, RNF185
  Mus musculus (house mouse): Rnf185, Rnf5
  Drosophila melanogaster (fruit fly): sordd2, sordd1
  Caenorhabditis elegans (nematode): rnf-5
  Arabidopsis thaliana (thale cress): AT1G19310, AT2G23780, AT3G58030, RMA1, RMA3, RMA2
  Rattus norvegicus (rat): Rnf185, Rnf5
  Danio rerio (zebrafish): rnf5, rnf185
  Oryza sativa japonica (Japanese rice): 136351055, 4325492, 4333714, 4336483, 4339072, 4352888

## References
  Morito D et al. Gp78 cooperates with RMA1 in endoplasmic reticulum-associated degradation of CFTRDeltaF508. Mol Biol Cell 19:1328-36 (2008) doi:10.1091/mbc.E07-06-0601
  Delaunay A et al. The ER-bound RING finger protein 5 (RNF5/RMA1) causes degenerative myopathy in transgenic mice and is deregulated in inclusion body myositis. PLoS One 3:e1609 (2008) doi:10.1371/journal.pone.0001609
  Zhang Y et al. Recognition and ubiquitination of Salmonella type III effector SopA by a ubiquitin E3 ligase, HsRMA1. J Biol Chem 280:38682-8 (2005) doi:10.1074/jbc.M506309200
